Organism: Synechocystis sp. PCC 6803
Source: RegPrecise 3
Regulator type: Transcription factor
Regulation mode: activator
Size: 23 genes in 18 operons
Method: comparative genomics reconstruction; positions are relative to the first gene's start codon

Regulated operons:
Operon rbcL
  Site: TGTAATTTAAAAAACA at -228 (score 4.3)
  rbcL (slr0009): RuBisCO large subunit (EC 4.1.1.39)
Operon amt1
  Sites: AGTAGTAAATCATACA at -189 (score 4); TGTAGATTAAAGTACA at -18 (score 4.4)
  amt1 (sll0108): ammonium transporter
Operon SYNPCC7002_A0076
  Site: TGTAATCGATAATACA at -78 (score 4.5)
  SYNPCC7002_A0076 (ssr1562): hypothetical protein
Operon SYNPCC7002_A1954
  Site: TGTAATGATAGTTACA at -214 (score 4.7)
  SYNPCC7002_A1954 (slr1147): putative two-component sensor histidine kinase
Operon gifA
  Site: TGTATAAAATGTTACA at -89 (score 5)
  gifA (ssl1911): glutamine synthetase inactivating factor IF
Operon glnA
  Site: GGTAGCGAAAAATACA at -98 (score 4.3)
  glnA (slr1756): glutamine synthetase, type I
Operon glnB
  Site: GGTACTGATTTTTACA at -184 (score 3.7)
  glnB (ssl0707): nitrogen regulatory protein P-II
Operon ndh
  Site: TGTAACAACCATTACC at -72 (score 4.1)
  ndh (slr0851): NADH dehydrogenase, type II
Operon nrtA-nrtB-nrtC-nrtD-narB
  Site: AGTTACAAACTATACA at -96 (score 3.9)
  nrtA (sll1450): Nitrate/nitrite ABC transporter, substrate-binding protein
  nrtB (sll1451): Nitrate/nitrite ABC transporter, permease protein
  nrtC (sll1452): Nitrate/nitrite ABC transporter, ATP-binding protein 1
  nrtD (sll1453): Nitrate/nitrite ABC transporter, ATP-binding protein 2
  narB (sll1454): Nitrate reductase
Operon nirA
  Site: TGTAATTTACGTTACA at -74 (score 4.7)
  nirA (slr0898): Nitrite reductase, ferredoxin dependent
Operon nrrA
  Site: GGTAACTGTTGTTACA at -75 (score 4.6)
  nrrA (sll1330): Transcriptional regulator, OmpR family
Operon rpoD
  Site: TGTTATCGAGGCTACA at -246 (score 3.9)
  rpoD (slr0653): RNA polymerase sigma 70 factor
Operon gifB
  Site: CGTAAAAATGGATACA at -119 (score 4.2)
  gifB (sll1515): Glutamine synthetase inactivating factor IF17
Operon nifJ
  Site: AGAATCAACAAAAACA at -181 (score 3.3)
  nifJ (sll0741): Pyruvate-flavodoxin oxidoreductase (EC 1.2.7.-)
Operon hanA
  Site: GGTAGTTTTTGAAACT at -264 (score 3.8)
  hanA (sll1712): DNA binding protein HU
Operon ndhD-cupA
  Site: TGTAACAATTTTTAGT at -252 (score 4)
  ndhD (sll1733): NAD(P)H-quinone oxidoreductase (EC 1.6.5.-)
  cupA (sll1734): Carbon dioxide hydration protein
Operon ndhF
  Site: TGTAACAAATAACACT at -244 (score 4)
  ndhF (sll1732): NAD(P)H dehydrogenase subunit (EC 1.6.99.5)
Operon urtA
  Site: GGTATCCTATGCTACA at -211 (score 4.5)
  urtA (slr0447): Urea ABC transporter, substrate-binding protein

Regulon: NtcA regulon
Biological process: Nitrogen assimilation
Effector: 2-oxoglutarate
Regulator family: CRP
Regulator locus tag: sll1423
Regulog: NtcA - Cyanobacteria
